Pathway: CMP-3-deoxy-D-manno-octulosonate biosynthesis
Organism: Francisella tularensis subsp. tularensis (strain FSC 198)

Class: Nucleotide-sugar biosynthesis

Sub-pathway: CMP-3-deoxy-D-manno-octulosonate from 3-deoxy-D-manno-octulosonate and CTP
Step 1 of 1: 3-deoxy-manno-octulosonate cytidylyltransferase, gene kdsB (FTF1478c), UniProt Q14GD1, EC 2.7.7.38
  3-deoxy-alpha-D-manno-oct-2-ulosonate + CTP = CMP-3-deoxy-beta-D-manno-octulosonate + diphosphate [RHEA:23448]
  Location: Cytoplasm
  Evidence for the pathway: by sequence model
